A drug

Properties
* Formula: C17H14ClN2O5S. K
* Exact mass: 431.9949
* Mol weight: 432.92

Efficacy
* Diuretic, Na-K-Cl cotransporter inhibitor

Targets
* SLC12A1 (NKCC2)
* SLC12A2 (NKCC1)

Class
* Cardiovascular agent
* DG01748  Loop diuretic

This drug is Alilusem potassium (JAN).
KEGG drug D09772

Classification
* Drug groups > Cardiovascular agent > DG01748  Loop diuretic
* Target-based classification of drugs > Transporters > Solute carrier family > SLC12 > SLC12A1 (NKCC2)
* Target-based classification of drugs > Transporters > Solute carrier family > SLC12 > SLC12A2 (NKCC1)

Comment
* loop diuretic

Cross-references
* CAS: 114417-20-8
* PubChem: 124490512
* LigandBox: D09772
